SPAG5 (sperm associated antigen 5)
Signalling relations curated in SPIKE. Organism: Homo sapiens.

Upstream: PRKDC regulates (effect not stated) SPAG5 by phosphorylation [Olsen 2010, PMID 20068231]
Upstream: ATR regulates (effect not stated) SPAG5 by phosphorylation [Olsen 2010, PMID 20068231]
Upstream: ATM regulates (effect not stated) SPAG5 by phosphorylation [Olsen 2010, PMID 20068231] [Matsuoka 2007, PMID 17525332]
Interacts with: DCLRE1B (CHIP) [PMID 19197158]; SNAPIN (IP) [PMID 16169070, 16713569]; CDK1 (IP) [PMID 16713569]; ATN1 (IP) [PMID 16713569]; ODF1 (IP) [PMID 16713569]